NR0B1: innate immunity interactions
Curated in InnateDB. Organism: Homo sapiens.

- NR0B1 interacts with ESRRG (physical association). two hybrid, PMID 25416956
- NR0B1 interacts with NR5A1 (physical association). two hybrid, PMID 25416956